MYO15B (myosin XVB pseudogene)
Signalling relations curated in SPIKE. Organism: Homo sapiens.

Member of: Myo (family)
Interacts with: GFAP (IP) [PMID 16189514]; ZBTB8A (IP) [PMID 16189514]; TRIM29 (IP) [PMID 16189514]; ZNRD2 (IP) [PMID 16189514]; RAD54B (IP) [PMID 16189514]; NADSYN1 (Y2H) [PMID 16189514]